Compound: Tebuthiuron
KEGG compound C18436

[Properties]
- Formula: C9H16N4OS
- Exact mass: 228.1045
- Mol weight: 228.32

[Classification]
- Pesticides > Pesticides > Herbicides > Urea herbicides

[Cross-references]
- CAS: 34014-18-1
- PubChem: 124489110
